Relations of Homo sapiens YOD1 in Comparative Toxicogenomics Database, through Pathway Commons

YOD1 is affected by 2,3,7,8-tetrachlorodibenzodioxine [PMID 21570461, 22298810]; Copper [PMID 20971185]; FR900359 [PMID 37730182]; Gold [PMID 25523186]; Lactic Acid [PMID 30851411]; aflatoxin M1 [PMID 30928695]; aristolochic acid A [PMID 33212167]; benzo[a]pyrene [PMID 20064835, 27901495]; benzo[a]pyrene diol epoxide I [PMID 19150397, 20382639]; bisphenol A [PMID 20678512, 30816183, 32528016]; cyclosporin A [PMID 25562108]; doxorubicin [PMID 29803840]; indometacin [PMID 16984733]; iron dichloride [PMID 35984750]; lead(0) [PMID 31636367]; melphalan [PMID 22363485]; methylisothiazolinone [PMID 31629900]; perfluorooctane-1-sulfonic acid [PMID 27153767]; perfluorooctanoic acid [PMID 23978341]; sodium dodecyl sulfate [PMID 31734321]; trichostatin A [PMID 24935251]; urethane [PMID 28818685]; valproic acid [PMID 23179753, 27188386].